frks (ZFIN:ZDB-GENE-070117-2072)
Organism: Danio rerio
Type: Gene Ontology causal activity model

Annotated activities:
- ZDB-GENE-070117-2072 acts causally upstream of or within developmental pigmentation [mutant phenotype: PMID 9007256]